CRP/FNR family transcriptional regulator, listeriolysin regulatory protein
KEGG ortholog K21560
Symbol: prfA

[Functional classification]
KEGG Orthology (KO) > Brite Hierarchies > Protein families: genetic information processing > Transcription factors
Transcription factors > Prokaryotic type > Helix-turn-helix > CRP/FNR family

[Cross-references]
COG: COG0664

[References]
Leimeister-Wachter M et al. Identification of a gene that positively regulates expression of listeriolysin, the major virulence factor of listeria monocytogenes. Proc Natl Acad Sci U S A 87:8336-40 (1990) PMID:2122460
